3-deoxy-D-manno-octulosonate biosynthesis in Neisseria meningitidis serogroup B (strain ATCC BAA-335 / MC58)

Class: Carbohydrate biosynthesis

Sub-pathway: 3-deoxy-D-manno-octulosonate from D-ribulose 5-phosphate
Step 2 of 3: 2-dehydro-3-deoxyphosphooctonate aldolase, gene kdsA (NMB1283), UniProt Q9JZ55, EC 2.5.1.55
  D-arabinose 5-phosphate + phosphoenolpyruvate + H2O = 3-deoxy-alpha-D-manno-2-octulosonate-8-phosphate + phosphate [RHEA:14053]
  Location: Cytoplasm
  Evidence for the pathway: by sequence model
